RHEA:10372: phenylglyoxylate dehydrogenase (acylating)

Enzyme classification: EC 1.2.1.58, phenylglyoxylate dehydrogenase (acylating)
Equation: phenylglyoxylate + NAD(+) + CoA = benzoyl-CoA + CO2 + NADH
Left side:
- phenylglyoxylate: CHEBI:36656; formula C8H5O3, charge -1; SMILES O=C([O-])C(=O)c1ccccc1
- NAD(+) [NAD(1−)]: CHEBI:57540; formula C21H26N7O14P2, charge -1; SMILES NC(=O)c1ccc[n+]([C@@H]2O[C@H](COP(=O)([O-])OP(=O)([O-])OC[C@H]3O[C@@H](n4cnc5c(N)ncnc54)[C@H](O)[C@@H]3O)[C@@H](O)[C@H]2O)c1
- CoA [coenzyme A(4−)]: CHEBI:57287; formula C21H32N7O16P3S, charge -4; SMILES CC(C)(COP(=O)([O-])OP(=O)([O-])OC[C@H]1O[C@@H](n2cnc3c(N)ncnc32)[C@H](O)[C@@H]1OP(=O)([O-])[O-])[C@@H](O)C(=O)NCCC(=O)NCCS
Right side:
- benzoyl-CoA [benzoyl-CoA(4−)]: CHEBI:57369; formula C28H36N7O17P3S, charge -4; SMILES CC(C)(COP(=O)([O-])OP(=O)([O-])OC[C@H]1O[C@@H](n2cnc3c(N)ncnc32)[C@H](O)[C@@H]1OP(=O)([O-])[O-])[C@@H](O)C(=O)NCCC(=O)NCCSC(=O)c1ccccc1
- CO2 [carbon dioxide]: CHEBI:16526; formula CO2, charge 0; SMILES O=C=O
- NADH [NADH(2−)]: CHEBI:57945; formula C21H27N7O14P2, charge -2; SMILES NC(=O)C1=CN([C@@H]2O[C@H](COP(=O)([O-])OP(=O)([O-])OC[C@H]3O[C@@H](n4cnc5c(N)ncnc54)[C@H](O)[C@@H]3O)[C@@H](O)[C@H]2O)C=CC1
Reaction SMILES (left to right): O=C([O-])C(=O)C1=CC=CC=C1.NC(=O)C1=CC=C[N+]([C@@H]2O[C@H](COP(=O)([O-])OP(=O)([O-])OC[C@H]3O[C@@H](N4C=NC5=C4N=CN=C5N)[C@H](O)[C@@H]3O)[C@@H](O)[C@H]2O)=C1.CC(C)(COP(=O)([O-])OP(=O)([O-])OC[C@H]1O[C@@H](N2C=NC3=C2N=CN=C3N)[C@H](O)[C@@H]1OP(=O)([O-])[O-])[C@@H](O)C(=O)NCCC(=O)NCCS>>CC(C)(COP(=O)([O-])OP(=O)([O-])OC[C@H]1O[C@@H](N2C=NC3=C2N=CN=C3N)[C@H](O)[C@@H]1OP(=O)([O-])[O-])[C@@H](O)C(=O)NCCC(=O)NCCSC(=O)C1=CC=CC=C1.O=C=O.NC(=O)C1=CN([C@@H]2O[C@H](COP(=O)([O-])OP(=O)([O-])OC[C@H]3O[C@@H](N4C=NC5=C4N=CN=C5N)[C@H](O)[C@@H]3O)[C@@H](O)[C@H]2O)C=CC1
Status: approved, chemically balanced.
Gene Ontology function: GO:0047110 phenylglyoxylate dehydrogenase (acylating, NAD+) activity
Cross-references: MetaCyc 1.2.1.58-RXN; KEGG R02450

Enzymes curated in Swiss-Prot (5 proteins, 1 organisms):
- Aromatoleum evansii (Azoarcus evansii): padI, NADH-dependent phenylglyoxylate dehydrogenase subunit beta (Q8L3A9; experimental; PMID:9490067); padH, NADH-dependent phenylglyoxylate dehydrogenase subunit epsilon (Q8L3B0; experimental; PMID:9490067); padG, NADH-dependent phenylglyoxylate dehydrogenase subunit alpha (Q8L3B1; experimental; PMID:9490067); padF, NADH-dependent phenylglyoxylate dehydrogenase subunit delta (Q8L3B2; experimental; PMID:9490067); padE, NADH-dependent phenylglyoxylate dehydrogenase subunit gamma (Q8L3B3; experimental; PMID:9490067)

Literature: PMID:9490067
